MNXR109771: coniferyl aldehyde:NADP oxidoreductase

Reaction: 2 H(+) (MNXM1) + (E)-ferulate (MNXM573) + NADPH (MNXM738702) = NADP(+) (MNXM5) + (E)-coniferaldehyde (MNXM858) + H2O (WATER)
Mass and charge balanced.
Compounds:
- H(+) (MNXM1; mnx:PROTON), H, charge 1, SMILES [H+]
- (E)-ferulate (MNXM573; chebi:29749), C10H9O4, charge -1, SMILES COC1=CC(/C=C/C(=O)[O-])=CC=C1O
- NADPH (MNXM738702; chebi:57783), C21H26N7O17P3, charge -4, SMILES NC(=O)C1=CN([C@@H]2O[C@H](COP(=O)([O-])OP(=O)([O-])OC[C@H]3O[C@@H](N4C=NC5=C4N=CN=C5N)[C@H](OP(=O)([O-])[O-])[C@@H]3O)[C@@H](O)[C@H]2O)C=CC1
- NADP(+) (MNXM5; chebi:58349), C21H25N7O17P3, charge -3, SMILES NC(=O)C1=CC=C[N+]([C@@H]2O[C@H](COP(=O)([O-])OP(=O)([O-])OC[C@H]3O[C@@H](N4C=NC5=C4N=CN=C5N)[C@H](OP(=O)([O-])[O-])[C@@H]3O)[C@@H](O)[C@H]2O)=C1
- (E)-coniferaldehyde (MNXM858; chebi:16547), C10H10O3, charge 0, SMILES COC1=CC(/C=C/C=O)=CC=C1O
- H2O (WATER; mnx:WATER), H2O, charge 0, SMILES [H]O[H]
EC numbers: 1.2.1.68 (coniferyl-aldehyde dehydrogenase)

The same reaction in each source database:
- KEGG R05701 (coniferyl aldehyde:NADP oxidoreductase): Coniferyl aldehyde + H2O + NADP+ <=> Ferulate + NADPH + H+
- Rhea 23964: (E)-coniferaldehyde + NADP(+) + H2O = (E)-ferulate + NADPH + 2 H(+)
- ModelSEED rxn03971 (Coniferyl aldehyde:NADP oxidoreductase; R05701; coniferyl aldehyde:NAD(P) oxidoreductase; coniferyl aldehyde:NAD(P)+ oxidoreductase; coniferyl-aldehyde dehydrogenase): H2O + NADP + Ferulaldehyde = NADPH + 2 H+ + Ferulate
